Reaction: Cytidine <-> Cytidine (SABIO-RK)

Homo sapiens: enzyme, SLC28A3 (Q9HAS3). Source: Identification and functional characterization of variants in human concentrative nucleoside transporter 3, hCNT3 (SLC28A3), arising from single nucleotide polymorphisms in coding regions of the hCNT3 gene (PMID 15861042).
  Cytidine => Cytidine
  Cytidine => Cytidine; recombinant; pH 7.4, 20 °C; Vmax 2.183e-08 ± 1.883e-09 mol s^-1 g^-1, concentration(Cytidine) 5e-07 to 0.0001 M, Km(Cytidine) 3.6e-06 ± 1.3e-06 M
Homo sapiens:
  Cytidine => Cytidine; rate law Michaelis-Menten; recombinant; pH 7.5, 20 °C; Km(Cytidine) 1.54e-05 ± 2.7e-06 M, concentration(Cytidine) 0 to 0.001 M
Sus scrofa: enzyme. Source: High-affinity, equilibrative nucleoside transporter of pig kidney cell line (PK-15) (PMID 1379470).
  Cytidine => Cytidine; tissue PK-15 cell; 25 °C; Km(Cytidine) 6.3e-05 ± 1.9e-05 M, Vmax 2.1e-06 ± 2e-07 M s^-1